MNXR201682: reaction in the MetaNetX namespace

Reaction: 5'-deoxyadenosine + 3'-deoxy-3',4'-didehydro-GTP + A + L-methionine + H2O = GTP + AH2 + S-adenosyl-L-methionine
Not balanced or not checked.

The same reaction in each source database:
- Rhea 72143: GTP + AH2 + S-adenosyl-L-methionine = 3'-deoxy-3',4'-didehydro-GTP + 5'-deoxyadenosine + L-methionine + A + H2O + H(+)
